EC 4.2.1.55: 3-hydroxybutyryl-CoA dehydratase (BRENDA)
Reaction: (3R)-3-hydroxybutanoyl-CoA = crotonoyl-CoA + H2O
Class: Lyases > Carbon-oxygen lyases > Hydro-lyases
Synonyms: Dehydratase, D-3-hydroxybutyryl coenzyme A, D-3-Hydroxybutyryl coenzyme A dehydratase, D-3-Hydroxybutyryl-CoA dehydratase, Enoyl coenzyme A hydrase (D), crotonase, enoyl coenzyme A hydratase, CP 24, enoyl-CoA hydratase 2, phaJ, (R)-specific enoyl-CoA hydratase, ECH 2, Ferp_1035, CaCRT
BRENDA pathways: butanoate fermentation; tryptophan metabolism
KEGG pathways: Butanoate metabolism; Glyoxylate and dicarboxylate metabolism; Microbial metabolism in diverse environments
MetaCyc pathways: acetyl-CoA fermentation to butanoate; ethylmalonyl-CoA pathway

Moskowitz, G.J.; Merrick, J.M. Metabolism of poly-beta-hydroxybutyrate. II. Enzymatic synthesis of D(-)-beta-hydroxybutyryl coenzyme A by an enoyl hydrase from Rhodospirillum rubrum (1969), Biochemistry, 8, 2748-2755.
Organisms: Rhodospirillum rubrum
Reaction and mechanism: (3R)-3-hydroxybutanoyl-CoA = crotonoyl-CoA + H2O (stereochemistry)
Natural substrates and products: crotonyl-CoA -> ? (enzyme is involved in synthesis of poly-beta-hydroxybutyrate, lipid reserve of bacteria)
Substrates and products: (3R)-3-hydroxybutanoyl-CoA -> crotonyl-CoA + H2O; Crotonyl-CoA + H2O -> (3R)-3-Hydroxybutanoyl-CoA; Crotonyl-[acyl-carrier protein] + H2O -> ? (about 50% of the activity with crotonyl-CoA); Crotonylpantetheine -> ? (about 55% of the activity with crotonyl-CoA); no activity with crotonylglutathione, acrylyl-CoA; trans-2-Hexenoyl-CoA + H2O -> ? (about 35% of the activity with crotonyl-CoA)
Inhibitors (-): iodoacetamide (0.01 M, 30% inhibition); iodoacetic acid (0.01 M, 12% inhibition); N-ethylmaleimide (0.01 M, 23% inhibition); p-Substituted mercuribenzoate (3 mM, 65% inhibition)
KM: 0.00926 mM for crotonyl-CoA; 0.0263 mM for trans-2-hexenoyl-CoA; 0.08 mM for crotonyl-[acyl-carrier protein]; 0.118 mM for Crotonylpantetheine
pH optimum: 8.4-8.6

Wu, L.; Liu, X.; Li, D. Oct-2-yn-4-enoyl-CoA as a multifunctional enzyme inhibitor in fatty acid oxidation (2008), Org. Lett., 10, 2235-2238.
Organisms: Rattus norvegicus
Natural substrates and products: 2-enoyl-CoA hydratase 2 is the middle part of the mammalian multifunctional protein-2, MFP-2, which catalyzes the (R)-specific hydration of 2-enoyl-CoA thioesters
Inhibitors (-): oct-2-yn-4-enoyl-CoA (a multifunctional irreversible enzyme inhibitor in fatty acid oxidation mainly targeting mitochondrial trifunctional protein beta-subunit, alsoirreversibly inactivates enoyl-CoA hydratase 2, mechanism for inactivation, overview)
Ki: 0.025 mM for oct-2-yn-4-enoyl-CoA (ECH 2)
Subunits: hexamer (2-enoyl-CoA hydratase 2 is the middle part of the MFP-2, the enzyme is a homodimer, unlike the mitochondrial 2-enoyl-CoA hydratase 1 that is a hexamer); homodimer (2-enoyl-CoA hydratase 2 is the middle part of the MFP-2, the enzyme is a homodimer, unlike the mitochondrial 2-enoyl-CoA hydratase 1 that is a hexamer)
Names used: ECH 2; enoyl-CoA hydratase 2

Budde, C.; Riedel, S.; Willis, L.; Rha, C.; Sinskey, A. Production of poly(3-hydroxybutyrate-co-3-hydroxyhexanoate) from plant oil by engineered Ralstonia eutropha strains (2011), Appl. Environ. Microbiol., 77, 2847-2854.
Organisms: Aeromonas caviae, Pseudomonas aeruginosa
Natural substrates and products: (3R)-3-hydroxybutanoyl-CoA -> crotonoyl-CoA + H2O [Pseudomonas aeruginosa, Aeromonas caviae]
Cloning: expressed in Ralstonia eutropha cells [Pseudomonas aeruginosa, Aeromonas caviae]
Names used: (R)-specific enoyl-CoA hydratase [Pseudomonas aeruginosa, Aeromonas caviae]; enoyl coenzyme A hydratase [Pseudomonas aeruginosa, Aeromonas caviae]; phaJ [Pseudomonas aeruginosa, Aeromonas caviae]

Schmid, G.; Rene, S.B.; Boll, M. Enzymes of the benzoyl-coenzyme A degradation pathway in the hyperthermophilic archaeon Ferroglobus placidus (2015), Environ. Microbiol., 17, 3289-3300.
Organisms: Ferroglobus placidus, Ferroglobus placidus DSM 10642
Protein: Ferp_1035 (D3RXI4) [Ferroglobus placidus, Ferroglobus placidus DSM 10642]
Natural substrates and products: crotonoyl-CoA + H2O -> (3R)-3-hydroxybutanoyl-CoA (the enzyme is involved in benzoyl-coenzyme A degradation) [Ferroglobus placidus, Ferroglobus placidus DSM 10642]
Substrates and products: crotonoyl-CoA + H2O -> (3R)-3-hydroxybutanoyl-CoA [Ferroglobus placidus, Ferroglobus placidus DSM 10642]
Specific activity: 5.7 µmol/min/mg (85°C, pH 7.0, highly enriched enzyme) [Ferroglobus placidus]
Function: metabolism (the enzyme is involved in benzoyl-coenzyme A degradation) [Ferroglobus placidus]
Source tissue: culture condition:benzoate-grown cell [Ferroglobus placidus]
Temperature optimum: 85 °C (assay at) [Ferroglobus placidus]
Cloning: expression in Escherichia coli [Ferroglobus placidus]
Names used: Ferp_1035 (gene name. Bifunctional crotonase/3-OH-butyryl-CoA dehydrogenase) [Ferroglobus placidus]

Kim, E.J.; Kim, Y.J.; Kim, K.J. Structural insights into substrate specificity of crotonase from the n-butanol producing bacterium Clostridium acetobutylicum (2014), Biochem. Biophys. Res. Commun., 451, 431-435 .
Organisms: Clostridium acetobutylicum
Substrates and products: 3-hydroxybutyryl-CoA <=> crotonyl-CoA + H2O; enzyme residues Ser69 and Ala24 are signature residues of CaCRT, resulting in a distinct ADP binding mode wherein the ADP moiety of acetoacetyl-CoA is bound at a different position compared with other crotonases. The substrate specificity of crotonase enzymes is determined by both the structural feature of the a3 helix region and the residues contributing the enoyl-CoA binding pocket. A tightly formed a3 helix and two phenylalanine residues, Phe143 and Phe233, aid CaCRT to accommodate crotonyl-CoA as the substrate. Phe143 and Phe233 are key residues for the constitution of the crotonyl binding pocket to accommodate the four-carbon crotonyl-CoA as a substrate
Function: substrate binding pocket structure and mechanism, overview. CaCRT uses a unique CoA binding mode. The Ser69 residue in CaCRT is hydrogen-bonded with N6 of AcAc-CoA, in contrast to the corresponding Lys101 and Val74 residues in ECH and DmdD, and is involved in the stabilization of the adenine ring. Moreover, Ala24 of CaCRT is located near the phosphate moiety, whereas the corresponding Lys31 residue of DmdD is hydrogen-bonded with this moiety; physiological function (the enzyme catalyzes the dehydration of 3-hydroxybutyryl-CoA to crotonyl-CoA in the n-butanol biosynthetic pathway, molecular mechanism)
Variants: F143A (site-directed mutagenesis, almost inactive mutant); F233A (site-directed mutagenesis, almost inactive mutant); F82A (site-directed mutagenesis, the mutant shows similar activity compared to wild-type enzyme)
Subunits: hexamer (a dimer of trimers); the CaCRT monomer consists of an N-terminal (NTD) and a C-terminal domains (CTD). The NTD (beta1-beta7 and alpha1-alpha9) harbors the canonical crotonase fold, where a large beta-sheet (beta1-beta4 and b6) is organized with a small beta-sheet (beta5 and beta7) forming two perpendicular beta-sheets. The CTD consists of three alpha-helices (alpha10-alpha12), and this domain mediates the oligomerization of CaCRT. Additionally, the extended alpha-helix (lphaa12) interacts with the NTD of a neighboring monomer and participates in the formation of its substrate binding site. The CTDs of six monomers participate mainly in the formation of the hexameric interface
pH optimum: 7.5 (assay at)
Temperature optimum: 25 °C (assay at)
Crystal structure: purified recombinant His6-tagged enzyme in apo- and acetoacetyl-CoA bound forms, from precipitant solution containing 30% PEG 400, 0.1 M sodium cacodylate, pH 6.5, and 0.2 M lithium sulfate, 22°C, 5 days, X-ray diffraction structure determination and analysis at 2.0-2.2 A resolution, molecular replacement and modelling
Cloning: the CaCRT coding gene (Met1-Arg261) is amplified by PCR using the chromosomal DNA of Clostridium acetobutylicum strain ATCC 824 as a template, recombinant expression of C-terminally His6-tagged wild-type and mutant enzymes in Escherichia coli strain B834
Purification: recombinant C-terminally His6-tagged wild-type and mutant enzymes from Escherichia coli strain B834 by nickel affinity chromatography and gel filtration
Names used: CaCRT; crotonase